ModelSEED biochemistry: compounds

alpha-Methyl-m-tyrosine (cpd08624): formula C10H13NO3, charge 0, mass 195.0; SMILES CC([NH3+])(Cc1cccc(O)c1)C(=O)[O-]; InChIKey CAHPJJJZLQXPKS-UHFFFAOYSA-N; KEGG C11820
Isoclavulanic acid (cpd08633): formula C8H8NO5, charge -1, mass 198.0; SMILES O=C([O-])[C@H]1/C(=C\CO)O[C@@H]2CC(=O)N21; InChIKey HZZVJAQRINQKSD-INJCQMSSSA-M; KEGG C11833
4-Benzyloxybenzyl alcohol (cpd08634): formula C14H14O2, charge 0, mass 214.0; SMILES OCc1ccc(OCc2ccccc2)cc1; InChIKey OEBIVOHKFYSBPE-UHFFFAOYSA-N; KEGG C11834
N-(3-Oxododecanoyl)homoserine lactone (cpd08638): formula C5H8O4, charge 0, mass 297.0; SMILES CC(=O)C(=O)[C@@H](O)CO; InChIKey UYTRITJAZOPLCZ-BYPYZUCNSA-N; synonyms (4S)-4,5-Dihydroxypentan-2,3-dione; KEGG C11838; reaction: S-Ribosylhomocysteine => Homocysteine + N-(3-Oxododecanoyl)homoserine lactone (rxn14169)
N-(3-(S)-Hydroxybutyryl)homoserine lactone (cpd08640): formula C8H13NO4, charge 0, mass 187.0; SMILES C[C@H](O)CC(=O)NC1CCOC1=O; InChIKey FIXDIFPJOFIIEC-ZBHICJROSA-N; KEGG C11842
2 -(Butylamido)-4-hydroxybutanoic acid (cpd08641): formula C8H14NO4, charge -1, mass 188.0; SMILES CCCC(=O)N[C@@H](CCO)C(=O)[O-]; InChIKey FWULQXYJOANGSS-LURJTMIESA-M; synonyms N-(butyryl)-L-homoserine; N-(butyryl)homoserine; KEGG C11843; MetaCyc CPD-10803; reaction: H2O + N-Butyryl-L-homoserine lactone => H+ + 2 -(Butylamido)-4-hydroxybutanoic acid (rxn17789)
N-Heptanoylhomoserine lactone (cpd08642): formula C11H19NO3, charge 0, mass 213.0; SMILES CCCCCCC(=O)N[C@H]1CCOC1=O; InChIKey FTMZLSDESAOPSZ-VIFPVBQESA-N; synonyms N-heptanoyl-L-homoserine lactone; KEGG C11844; MetaCyc CPD-24562
N-(3-Hydroxy-7-cis-tetradecenoyl)homoserine lactone (cpd08643): formula C18H31NO4, charge 0, mass 325.0; SMILES CCCCCC/C=C\CCCC(O)CC(=O)N[C@H]1CCOC1=O; InChIKey GFSFGXWHLLUVRK-UPVLWJCGSA-N; KEGG C11845
Cyclo(deltaAla-L-Val) (cpd08644): formula C8H12N2O2, charge 0, mass 168.0; SMILES C=C1NC(=O)[C@H](C(C)C)NC1=O; InChIKey NFYRGJUKSGFWQF-LURJTMIESA-N; KEGG C11846
Cyclo(L-Phe-L-Pro) (cpd08645): formula C14H16N2O2, charge 0, mass 244.0; SMILES O=C1N[C@@H](Cc2ccccc2)C(=O)N2CCC[C@@H]12; InChIKey QZBUWPVZSXDWSB-RYUDHWBXSA-N; synonyms (3S-trans)-3-Benzylhexahydropyrrolo(1,2-a)pyrazine-1,4-dione; cyclo(L-phenylalanyl-L-prolyl); cyclo(Phe-Pro); KEGG C11847; MetaCyc CPD-20365
3-Hydroxy-palmitic acid methyl ester (cpd08647): formula C17H34O3, charge 0, mass 286.0; SMILES CCCCCCCCCCCCCC(O)CC(=O)OC; InChIKey YBTWUESFQWFDMR-UHFFFAOYSA-N; synonyms 3-OH-PAME; methyl 3-hydroxyhexadecanoate; methyl 3-hydroxypalmitate; KEGG C11849; MetaCyc CPD-24408
Zn-Bacterio-chlorophyll a (cpd08649): formula C55H75N4O6Zn, charge 1, mass 951.0; SMILES CCC1/C2=C/c3c(C)c4c5[n]3[ZnH2][NH+]3C(=Cc6nc(c(CCC(=O)OC/C=C(\C)CCCC(C)CCCC(C)CCCC(C)C)[c-]6C)[C-]5C(C(=O)OC)C4=O)C=C(C(C)=O)/C3=C/C(=N2)C1C; InChIKey TVNQYAQVUNMUPV-KZXWMCSVSA-O; synonyms Zinc bacteriochlorophyll a; Zn-Bacteriochlorophyll a; Zn-bacteriochlorophyll a; KEGG C11851; MetaCyc CPD-9104
Gibberellin A6 (cpd08654): formula C19H21O6, charge -1, mass 345.0; SMILES C=C1C[C@]23C[C@@]1(O)CC[C@H]2[C@@]12C[C@@H]4O[C@@H]4[C@](C)(C(=O)O1)[C@H]2[C@@H]3C(=O)[O-]; InChIKey XNBWKKYPKJHUKD-AXLMTQBOSA-M; KEGG C11856; reaction: Gibberellin A5 => Gibberellin A6 (rxn04221)
6beta,7beta-Dihydroxykaurenoic acid (cpd08674): formula C20H29O4, charge -1, mass 333.0; SMILES C=C1C[C@]23C[C@H]1CC[C@H]2[C@]1(C)CCC[C@@](C)(C(=O)[O-])[C@H]1[C@H](O)[C@@H]3O; InChIKey MXCZWKLLVGCJTB-MFOCMZDKSA-M; synonyms ent-6alpha, 7alpha-dihydroxykaur-16-en-19-oate; ent-6alpha,7alpha-Dihydroxykaur-16-en-19-oic acid; KEGG C11876; MetaCyc CPD-5001; reaction: NADPH + O2 + H+ + (-)-Kaur-16-en-7beta-ol-19-oic acid => H2O + NADP + 6beta,7beta-Dihydroxykaurenoic acid (rxn04170)
Aphidicol-15-ene (cpd08690): formula C20H32, charge 0, mass 272.0; SMILES CC1=CC[C@]23C[C@H]1C[C@@H]2CC[C@H]1C(C)(C)CCC[C@@]13C; InChIKey OQLQRDAXEXXZKZ-ORZNMBHWSA-N; KEGG C11892; reaction: Aphidicol-15-ene => syn-Copalyl diphosphate (rxn04188)
Cembrene (cpd08691): formula C20H32, charge 0, mass 272.0; SMILES CC1=C/C/C=C(\C)CC/C=C(\C)CCC(C(C)C)\C=C\1; InChIKey DMHADBQKVWXPPM-HPKGDXISSA-N; synonyms (+)-Cembrene; (+)-Thunbergen; Thunbergen; KEGG C11893; MetaCyc CPD-20588; reaction: Cembrene => Geranylgeranyl diphosphate (rxn04194)
Sodium arsenite (cpd08704): formula AsNaO2, charge 0, mass 130.0; SMILES O=[As][O-]~[Na+]; InChIKey PTLRDCMBXHILCL-UHFFFAOYSA-M; synonyms Sodium dioxoarsenate; KEGG C11906; MetaCyc CPD0-1496
D-Mycinose (cpd08711): formula C8H16O5, charge 0, mass 192.0; SMILES CO[C@@H]1[C@H](O)[C@@H](C)OC(O)[C@@H]1OC; InChIKey SXWBIRCAXZNEGK-RTRLPJTCSA-N; synonyms 6-Deoxy-2,3-di-O-methyl-D-allo-hexose; D-mycinopyranose; KEGG C11913; MetaCyc Mycinopyranose
L-Cladinose (cpd08714): formula C7H14O4, charge 0, mass 176.0; SMILES C[C@@H]1O[C@H](O)C[C@@](C)(O)[C@H]1O; InChIKey YQLFLCVNXSPEKQ-ZTYPAOSTSA-N; synonyms L-mycarose; KEGG C11917; MetaCyc CPD-13969
3-Isopropenylpimelyl-CoA (cpd08733): formula C31H45N7O19P3S, charge -5, mass 945.0; SMILES C=C(C)C(CCCC(=O)SCCNC(=O)CCNC(=O)[C@H](O)C(C)(C)COP(=O)([O-])OP(=O)([O-])OC[C@H]1O[C@@H](n2cnc3c(N)ncnc32)[C@H](O)[C@@H]1OP(=O)([O-])[O-])CC(=O)[O-]; InChIKey AAKIIQMDPGWYFD-IHEBCORQSA-I; KEGG C11936; reaction: H2O + 4-Isopropenyl-2-oxy-cyclohexanecarboxyl-CoA <=> H+ + 3-Isopropenylpimelyl-CoA (rxn04238)
Myrtenic acid (cpd08737): formula C10H13O2, charge -1, mass 165.0; SMILES CC1(C)C2CC=C(C(=O)[O-])C1C2; InChIKey XPHVDOXZJRTIMV-UHFFFAOYSA-M; synonyms 6,6-Dimethylbicyclo[3.1.1]hept-2-ene-2-carboxylic acid; KEGG C11940; reaction: H2O + Myrtenal + A <=> Myrtenic acid + AH2 (rxn07107)
trans-2-Methyl-5-isopropylhexa-2,5-dienal (cpd08739): formula C10H16O, charge 0, mass 152.0; SMILES C=C(C/C=C(\C)C=O)C(C)C; InChIKey KDMDLRXLBMMBSU-WEVVVXLNSA-N; KEGG C11942; reaction: H2O + NAD + trans-2-Methyl-5-isopropylhexa-2,5-dienal => NADH + 2 H+ + trans-2-Methyl-5-isopropylhexa-2,5-dienoic acid (rxn04271)
3-Isopropylbut-3-enoic acid (cpd08747): formula C7H11O2, charge -1, mass 127.0; SMILES C=C(CC(=O)[O-])C(C)C; InChIKey WAQITWDITIAIFA-UHFFFAOYSA-M; synonyms 3-Isopropyl-3-butenoic acid; KEGG C11950; reaction: H2O + 3-Isopropylbut-3-enoyl-CoA => CoA + H+ + 3-Isopropylbut-3-enoic acid (rxn04278)
Avermectin B2b (cpd08756): formula C47H72O15, charge 0, mass 876.0; SMILES CO[C@H]1C[C@H](O[C@H]2[C@H](C)O[C@@H](O[C@@H]3/C(C)=C/C[C@@H]4C[C@@H](C[C@]5(C[C@H](O)[C@H](C)[C@@H](C(C)C)O5)O4)OC(=O)[C@@H]4C=C(C)[C@@H](O)[C@H]5OC/C(=C\C=C\[C@@H]3C)[C@]54O)C[C@@H]2OC)O[C@@H](C)[C@@H]1O; InChIKey ZPAKHHSWIYDSBJ-YAGODIQJSA-N; KEGG C11959; reaction: dTDP-L-oleandrose + Avermectin B2b monosaccharide <=> H+ + dTDP + Avermectin B2b (rxn04354)
Avermectin A2b (cpd08757): formula C48H74O15, charge 0, mass 890.0; SMILES CO[C@H]1C[C@H](O[C@H]2[C@H](C)O[C@@H](O[C@@H]3/C(C)=C/C[C@@H]4C[C@@H](C[C@]5(C[C@H](O)[C@H](C)[C@@H](C(C)C)O5)O4)OC(=O)[C@@H]4C=C(C)[C@@H](OC)[C@H]5OC/C(=C\C=C\[C@@H]3C)[C@]54O)C[C@@H]2OC)O[C@@H](C)[C@@H]1O; InChIKey QUTFLJHOCPQPEW-WUSILSRKSA-N; KEGG C11960; reaction: dTDP-L-oleandrose + Avermectin A2b monosaccharide <=> H+ + dTDP + Avermectin A2b (rxn04356)
Avermectin A1b (cpd08765): formula C48H72O14, charge 0, mass 872.0; SMILES CO[C@H]1C[C@H](O[C@H]2[C@H](C)O[C@@H](O[C@@H]3/C(C)=C/C[C@@H]4C[C@@H](C[C@]5(C=C[C@H](C)[C@@H](C(C)C)O5)O4)OC(=O)[C@@H]4C=C(C)[C@@H](OC)[C@H]5OC/C(=C\C=C\[C@@H]3C)[C@]54O)C[C@@H]2OC)O[C@@H](C)[C@@H]1O; InChIKey MNRHCELBXZARFX-OVBDMLLUSA-N; synonyms Avermectin A1a, 25-de(1-methylpropyl)-25-(1-methylethyl)-; KEGG C11968; MetaCyc CPD-25540; reaction: dTDP-L-oleandrose + Avermectin A1b monosaccharide <=> H+ + dTDP + Avermectin A1b (rxn04360)
Avermectin B2a (cpd08772): formula C48H74O15, charge 0, mass 890.0; SMILES CCC(C)[C@H]1O[C@@]2(C[C@@H]3C[C@@H](C/C=C(\C)[C@@H](O[C@H]4C[C@H](OC)[C@@H](O[C@H]5C[C@H](OC)[C@@H](O)[C@H](C)O5)[C@H](C)O4)[C@@H](C)/C=C/C=C4\CO[C@@H]5[C@H](O)C(C)=C[C@@H](C(=O)O3)[C@]45O)O2)C[C@H](O)[C@@H]1C; InChIKey CWGATOJEFAKFBK-QJDTYEMPSA-N; KEGG C11975; reaction: dTDP-L-oleandrose + Avermectin B2a monosaccharide <=> H+ + dTDP + Avermectin B2a (rxn04346)
Avermectin A2a (cpd08773): formula C49H76O15, charge 0, mass 904.0; SMILES CCC(C)[C@H]1O[C@@]2(C[C@@H]3C[C@@H](C/C=C(\C)[C@@H](O[C@H]4C[C@H](OC)[C@@H](O[C@H]5C[C@H](OC)[C@@H](O)[C@H](C)O5)[C@H](C)O4)[C@@H](C)/C=C/C=C4\CO[C@@H]5[C@H](OC)C(C)=C[C@@H](C(=O)O3)[C@]45O)O2)C[C@H](O)[C@@H]1C; InChIKey JVGWUGTWQIAGHJ-DFAYUBCLSA-N; synonyms Avermectin A1a, 22,23-dihydro-23-hydroxy-, (23S)-; KEGG C11976; reaction: dTDP-L-oleandrose + Avermectin A2a monosaccharide <=> H+ + dTDP + Avermectin A2a (rxn04348)
Avermectin A1a (cpd08781): formula C49H74O14, charge 0, mass 886.0; SMILES CCC(C)[C@H]1O[C@]2(C=C[C@@H]1C)C[C@@H]1C[C@@H](C/C=C(\C)[C@@H](O[C@H]3C[C@H](OC)[C@@H](O[C@H]4C[C@H](OC)[C@@H](O)[C@H](C)O4)[C@H](C)O3)[C@@H](C)/C=C/C=C3\CO[C@@H]4[C@H](OC)C(C)=C[C@@H](C(=O)O1)[C@]34O)O2; InChIKey AFSHKCWTGFDXJR-BWFQMGBFSA-N; KEGG C11984, G09759; reaction: dTDP-L-oleandrose + Avermectin A1a monosaccharide <=> H+ + dTDP + Avermectin A1a (rxn04352)
Megalomicin B (cpd08783): formula C46H84N2O16, charge 2, mass 920.0; SMILES CC[C@H]1OC(=O)[C@H](C)[C@@H](O[C@H]2C[C@@](C)(O)[C@@H](OC(C)=O)[C@H](C)O2)[C@H](C)[C@@H](O[C@@H]2O[C@H](C)C[C@H]([NH+](C)C)[C@H]2O)[C@](C)(O[C@H]2C[C@@H]([NH+](C)C)[C@@H](O)[C@H](C)O2)C[C@@H](C)C(=O)[C@H](C)[C@@H](O)[C@]1(C)O; InChIKey WJOASKOPJZDBAH-WKBCHECCSA-P; synonyms 4'-Acetylmegalomycin A; KEGG C11986; reaction: Megalomicin A <=> Megalomicin B (rxn04364)
Megalomicin C1 (cpd08784): formula C48H86N2O17, charge 2, mass 962.0; SMILES CC[C@H]1OC(=O)[C@H](C)[C@@H](O[C@H]2C[C@@](C)(OC(C)=O)[C@@H](OC(C)=O)[C@H](C)O2)[C@H](C)[C@@H](O[C@@H]2O[C@H](C)C[C@H]([NH+](C)C)[C@H]2O)[C@](C)(O[C@H]2C[C@@H]([NH+](C)C)[C@@H](O)[C@H](C)O2)C[C@@H](C)C(=O)[C@H](C)[C@@H](O)[C@]1(C)O; InChIKey NGOSGEYHKQYUTN-XIBKBKGSSA-P; KEGG C11987; reaction: Megalomicin A => Megalomicin C1 (rxn04365)
Megalomicin C2 (cpd08785): formula C49H88N2O17, charge 2, mass 976.0; SMILES CCC(=O)O[C@H]1[C@H](C)O[C@@H](O[C@H]2[C@H](C)[C@@H](O[C@@H]3O[C@H](C)C[C@H]([NH+](C)C)[C@H]3O)[C@](C)(O[C@H]3C[C@@H]([NH+](C)C)[C@@H](O)[C@H](C)O3)C[C@@H](C)C(=O)[C@H](C)[C@@H](O)[C@](C)(O)[C@@H](CC)OC(=O)[C@@H]2C)C[C@@]1(C)OC(C)=O; InChIKey UAXBWJGWBJFVPK-ADJRBOKUSA-P; KEGG C11988; reaction: Megalomicin A <=> Megalomicin C2 (rxn04366)
Liposidomycin B (cpd08801): formula C42H65N5O21S, charge -2, mass 1007.0; SMILES CC(C)CCCCCCCCC(CC(=O)OC1CN(C)C(C(O[C@@H]2O[C@H](C[NH3+])[C@@H](O)[C@H]2OS(=O)(=O)[O-])[C@H]2O[C@@H](n3ccc(=O)[nH]c3=O)[C@H](O)[C@@H]2O)C(=O)N(C)C1C(=O)[O-])OC(=O)CC(C)CC(=O)[O-]; InChIKey LGBOBVYRTQDYBA-ZUGGQKJLSA-L; KEGG C12006
MRD A (cpd08802): formula C38H48N8O12S, charge 0, mass 840.0; SMILES CSCCC(NC(=O)NC(Cc1cccc(O)c1)C(=O)[O-])C(=O)NC(C(=O)N/C=C1/C[C@@H](O)[C@H](n2ccc(=O)[nH]c2=O)O1)C(C)N(C)C(=O)C([NH3+])Cc1cccc(O)c1; InChIKey LLINEOOFHRQODR-QQCWUGGYSA-N; synonyms Mureidomycin A; KEGG C12007
Ramoplanin A2 (cpd08803): formula C119H156ClN21O40, charge 2, mass 2553.0; SMILES CC(C)C/C=C/C=C\C(=O)N[C@@H](CC(N)=O)C(=O)N[C@@H]1C(=O)N[C@H](c2ccc(O)cc2)C(=O)N[C@H](CCC[NH3+])C(=O)N[C@H]([C@@H](C)O)C(=O)N[C@@H](c2ccc(O)cc2)C(=O)N[C@H](c2ccc(O)cc2)C(=O)N[C@@H]([C@H](C)O)C(=O)N[C@@H](Cc2ccccc2)C(=O)N[C@H](CCC[NH3+])C(=O)N[C@@H](c2ccc(O[C@H]3O[C@H](CO)[C@@H](O)[C@H](O)[C@@H]3O[C@H]3O[C@H](CO)[C@@H](O)[C@H](O)[C@@H]3O)cc2)C(=O)N[C@H]([C@@H](C)O)C(=O)N[C@@H](c2ccc(O)cc2)C(=O)NCC(=O)N[C@@H](CC(C)C)C(=O)N[C@H](C)C(=O)N[C@@H](c2ccc(O)c(Cl)c2)C(=O)O[C@@H]1C(N)=O; InChIKey KGZHFKDNSAEOJX-WIFQYKSHSA-P; KEGG C12008
RU66647 (cpd08804): formula C43H66N5O10, charge 1, mass 812.0; SMILES CC[C@@H]1OC(=O)[C@H](C)C(=O)[C@H](C)[C@@H](O[C@@H]2O[C@H](C)C[C@H]([NH+](C)C)[C@H]2O)[C@](C)(OC)C[C@@H](C)C(=O)[C@@H](C)[C@H]2N(CCCCn3cnc(-c4cccnc4)c3)C(=O)O[C@]12C; InChIKey LJVAJPDWBABPEJ-UJTBCPHMSA-O; synonyms HMR-3647; HMR3647; RU-66647; Telithromycin; KEGG C12009
DMG-MINO (cpd08805): formula C27H36N5O8, charge 1, mass 556.0; SMILES CN(C)c1cc(NC(=O)C[NH+](C)C)c(O)c2c1C[C@H]1C[C@H]3[C@H]([NH+](C)C)C([O-])=C(C(N)=O)C(=O)[C@@]3(O)C(O)=C1C2=O; InChIKey CTFJMTPWQZXWGH-ISIOAQNYSA-O; synonyms 9-(N,N-Dimethylglycylamido)minocycline; KEGG C12011